Pathway figure: Mitochondrially localized protein kinases associated with the NO/PKG pathway on mitochondrial function of cardiomyocytes or cardiomyocyte cell lines
Paper: Mitochondrial Kinase Signaling for Cardioprotection. Kerstin Boengler, et al. Int J Mol Sci. 2024 Apr;25(8). PMC11049936, F2
Automatic matches of the figure's words to Homo sapiens gene names (unchecked): AKAP1, PRKAR1A, PRKAR1B, PRKAR2A, PRKAR2B, PRKACA, PRKACB, PRKACG, WDTC1, ATP8A2, PRRT2, PRKCA, PRKCB, PRKCD, PRKCE, PRKCG, PRKCH, PRKCI, PRKCQ, PRKCZ, PRKD3, HSP90B2P, PRPF6

Caption: Effects of mitochondrially localized protein kinases associated with the NO/PKG pathway on mitochondrial function of cardiomyocytes or cardiomyocyte cell lines. The figure summarizes the effects of mitochondrially localized protein kinase A (PKA; light green) and the protein kinase C isoforms ε (PKCε; dark green) and δ (PKCδ; grass green) on mitochondrial function of cardiomyocytes or cardiomyocyte cell lines. Arrows pointing upwards indicate an activating effect upon a cardioprotective stimulus; arrows pointing downwards indicate an inhibiting effect upon a cardioprotective stimulus; lines without an arrowhead indicate influence on mitochondrial function without cardioprotective stimulus; light green dotted arrows with question marks refer to alternative localizations of PKA at the inner membrane or matrix, respectively. For further details, see Table 2. Created with BioRender.com. Abbreviations: I, II, II, IV, V (ATP synthase) indicate respiratory chain complexes; ADP: adenosine diphosphate; AKAP: PKA-anchoring protein; ATP: adenosine triphosphate; BKCa: Ca2+-activated potassium channel; HSP: heat shock protein; KATP: ATP-dependent potassium channel; MPTP: mitochondrial permeability transition pore; ROS: reactive oxygen species; TOM: translocase of the outer membrane
